Relations of Homo sapiens TAS2R40 in Comparative Toxicogenomics Database, through Pathway Commons
Pathway Commons computed the links between genes from records about chemicals. Many just mean that two genes share a chemical or a treatment in the cited papers.

TAS2R40 is affected by CGP 52608 [PMID 28238834]; arsenite(3-) [PMID 23974009]; benzo[a]pyrene [PMID 27901495]; crocidolite asbestos [PMID 17331233]; zinc sulfate [PMID 16330358].
TAS2R40 is in a complex with RORA.